Pathway figure: Model for relationship between PRs and MCs
Paper: Pyruvate kinase and aspartate-glutamate carrier distributions reveal key metabolic links between neurons and glia in retina. Ken J. Lindsay, et al. Proc Natl Acad Sci U S A. 2014 Oct 28;111(43):15579-15584. PMC4217417, F7

Caption: Model for relationship between PRs and MCs. MCs are PK-deficient, so glycolytic intermediates can be used for anabolic activities. MCs are AGC1-deficient, so mitochondrial oxaloacetate in MCs is not diverted away from the pathway that leads to Gln synthesis. To compensate for these metabolic deficiencies, PRs produce Lac that MCs can oxidize to Pyr to fuel their mitochondria. PRs also export Asp that MCs can use to oxidize Lac. Nitrogen for the amino group of Gln comes from Asp, and nitrogen for the amide group of Gln comes from NH4+. Mal, malate; OAA, oxaloacetate; OGC, oxoglutarate carrier; Succ, succinate. Double-membrane compartments within the cells represent mitochondria. Green circles represent Glu, and green cylinders represent Glu receptors.
